EC 3.2.1.118: prunasin beta-glucosidase (BRENDA)
Reaction: (R)-Prunasin + H2O = D-glucose + mandelonitrile
Class: Hydrolases > Glycosylases > Glycosidases, i.e. enzymes that hydrolyse O- and S-glycosyl compounds
Synonyms: beta-glucosidase, hydrolase, prunasin, PH I, PH IIa, PH IIb, prunasin hydrolase, prunasin hydrolase isozyme I, prunasin hydrolase isozyme IIa, prunasin hydrolase isozyme IIb
KEGG pathways: Biosynthesis of secondary metabolites; Cyanoamino acid metabolism
MetaCyc pathways: amygdalin and prunasin degradation

Protein:
- Prunus serotina, Mucor circinelloides, Penicillium aurantiogriseum, Prunus dulcis, Homo sapiens [Swain 1992, Li 1992, Swain 1994, Brimer 1998, Zhou 2002, Sanchez-Perez 2009b, Shim 2010]
- Ehrh., black cherry; Prunus serotina [Kuroki 1987]
- cultivars S3067 and Ramillete; Prunus dulcis [Sanchez-Perez 2009a]
- four different genotypes with different degrees of bitterness; Prunus dulcis [Sanchez-Perez 2008]
- plum, var. Stanley; Prunus domestica [Poulton 1994]
- synonym Prunus amygdalus; Prunus dulcis [Sanchez-Perez 2012]
- Ph691 (H9ZGE1) (RNA is extracted from the tegument, nucellus and cotyledon of one sweet and two bitter (D05-187 and S3067) almond genotypes throughout fruit ripening. Sequences of nine positive prunasin hydrolases are obtained from all of the genotypes. Minor differences in the nucleotide and corresponding amino acid sequences are found between the nine prunasin hydrolases sequences. None of the differences can be related to the sweet or bitter flavour. Only PH691 from the D05-187 tegument shows reduced prunasin hydrolase activity; genotypes Lauranne (SkSk, sweet), D05-187 (sksk, bitter) and S3067 (sksk, bitter)); Prunus dulcis [Del Cueto 2018]

Reaction and mechanism:
- (R)-prunasin + H2O = D-glucose + mandelonitrile (extracellular enzyme that shows amygdalin as well as prunasin hydrolase activity, prunasin hydrolysis is much slower than amygdalin hydrolysis); Penicillium aurantiogriseum, Mucor circinelloides [Brimer 1998]
- (R)-prunasin + H2O = D-glucose + mandelonitrile (five isoforms found, PH1-PH5, high sequence similarities with glucoside hydrolase family 1 enzymes); Prunus serotina [Zhou 2002]
- (R)-prunasin + H2O = D-glucose + mandelonitrile (three isoforms found, PH I, PH IIa, PH IIb); Prunus serotina [Li 1992, Kuroki 1987]
- (R)-prunasin + H2O = D-glucose + mandelonitrile (two isoforms found, PG I and PG II); Mucor circinelloides [Brimer 1998]

Natural substrates and products:
- (R)-prunasin + H2O -> D-glucose + mandelonitrile; Prunus dulcis [Sanchez-Perez 2012]
- (R)-prunasin + H2O -> D-glucose + mandelonitrile (the enzyme is involved in the metabolic pathway for the synthesis and catabolism of the cyanogenic glucoside prunasin); Prunus dulcis [Del Cueto 2018]
- (R)-prunasin + H2O -> mandelonitrile + D-glucose; Prunus domestica, Penicillium aurantiogriseum, Mucor circinelloides [Poulton 1994, Brimer 1998]
- (R)-prunasin + H2O -> mandelonitrile + D-glucose (involved in cyanogenesis from (R)-amygdalin); Prunus serotina [Swain 1992, Li 1992, Swain 1994, Brimer 1998, Zhou 2002, Kuroki 1987]
- prunasin + H2O -> D-mandelonitrile + beta-D-glucose; Prunus dulcis [Sanchez-Perez 2009a, Sanchez-Perez 2009b]
- prunasin + H2O -> D-mandelonitrile + beta-D-glucose (prunasin is taken up in the small intestine and decomposed by beta-glucosidase into glucose and mandelonitrile, which is further hydrolyzed to benzaldehyde and hydrogen cyanide. Amygdalin, the precursor of prunasin, is a toxic component and can cause fatal cyanide poisonings, chronic toxicity, and death); Homo sapiens [Shim 2010]

Substrates and products:
- no substrates are (R)-amygdalin, linamarin, (neo)linustatin, 4-nitrophenyl-alpha-D-glucopyranoside, 4-nitrophenyl-beta-D-mannoside, 4-nitrophenyl-alpha-D-mannoside, 4-nitrophenyl-beta-D-xyloside and (S)-dhurrin; Prunus serotina [Kuroki 1987]
- (R)-prunasin + H2O -> D-glucose + mandelonitrile; Prunus serotina, Prunus domestica, Prunus dulcis [Swain 1992, Li 1992, Poulton 1994, Swain 1994, Brimer 1998, Zhou 2002, Kuroki 1987, Del Cueto 2018]
- (R)-prunasin + H2O -> D-glucose + mandelonitrile (in the sweet genotype Ramillete, amygdalin formation is prevented because the prunasin is degraded upon passage of the beta-glucosidase rich cell layer in the inner epidermis of the tegument); Prunus dulcis [Sanchez-Perez 2008]
- (R)-prunasin + H2O -> D-glucose + mandelonitrile (slow reaction); Penicillium aurantiogriseum, Mucor circinelloides [Brimer 1998]
- (S)-sambunigrin + H2O -> D-glucose + mandelonitrile (i.e. epimer of (R)-prunasin, poor substrate); Prunus serotina [Kuroki 1987]
- 2-nitrophenyl beta-D-glucopyranoside + H2O -> 2-nitrophenol + D-glucose (very effective substrate); Prunus serotina [Kuroki 1987]
- 4-nitrophenyl beta-D-galactopyranoside + H2O -> 4-nitrophenol + D-galactose (poor substrate); Prunus serotina [Kuroki 1987]
- 4-nitrophenyl beta-D-glucopyranoside + H2O -> 4-nitrophenol + D-glucose; Prunus serotina [Kuroki 1987]
- 6-bromo-2-naphthyl-beta-D-glucopyranoside + H2O -> ?; Prunus dulcis [Sanchez-Perez 2008, Sanchez-Perez 2009a, Sanchez-Perez 2012]
- prunasin + H2O -> D-mandelonitrile + beta-D-glucose (substrate and product determination in the in vitro system by mass spectrometry, method, overview); Homo sapiens [Shim 2010]
- salicin + H2O -> D-glucose + salicyl alcohol (very poor substrate); Prunus serotina [Kuroki 1987]

Inhibitors (-):
- little or no inhibition by Cu2+, Mg2+, Zn2+, Pb2+, Fe2+, Fe3+, Ag2+, no inhibition by diethyldithiocarbamate, 1,10-phenanthroline, 2,2'-dipyridyl or EDTA; Prunus serotina [Kuroki 1987]
- 2-mercaptoethanol (weak inhibition); Prunus serotina [Kuroki 1987]
- castanospermine (PH I and PH IIb, competitive); Prunus serotina [Kuroki 1987]
- DTT (weak inhibition); Prunus serotina [Kuroki 1987]
- iodoacetamide (weak inhibition); Prunus serotina [Kuroki 1987]
- iodoacetic acid (weak inhibition); Prunus serotina [Kuroki 1987]
- Mandelamide (weak inhibition); Prunus serotina [Kuroki 1987]
- Mandelic acid (weak inhibition); Prunus serotina [Kuroki 1987]
- p-chloromercuriphenylsulfonate (weak inhibition); Prunus serotina [Kuroki 1987]
- p-hydroxymandelic acid (weak inhibition); Prunus serotina [Kuroki 1987]

Ki:
- 0.09 mM for castanospermine (PH IIb, pH 5, 30°C); Prunus serotina [Kuroki 1987]
- 0.19 mM for castanospermine (PH I, pH 5, 30°C); Prunus serotina [Kuroki 1987]

Specific activity:
- 0.26 µmol/min/mg (purified PG I, pH 6, 25°C); Penicillium aurantiogriseum [Brimer 1998]
- 1.11 µmol/min/mg (purified PG II, pH 6, 25°C); Penicillium aurantiogriseum [Brimer 1998]
- 12.26 µmol/min/mg (purified enzyme, pH 6, 25°C); Mucor circinelloides [Brimer 1998]
- 2.8 µmol/min/mg (purified PH I); Prunus serotina [Li 1992]
- 4.9 µmol/min/mg (purified PH II); Prunus serotina [Li 1992]

Function:
- metabolism (amygdalin is hydrolyzed to prunasin by the amygdalin hydrolase, EC 3.2.1.117, and further hydrolyzed by the prunasin hydrolase to mandelonitrile); Prunus dulcis [Sanchez-Perez 2009b]
- physiological function (the enzyme is involved in the metabolic pathway for the synthesis and catabolism of the cyanogenic glucoside prunasin); Prunus dulcis [Del Cueto 2018]

Localisation:
- chloroplast; Prunus dulcis [Sanchez-Perez 2009a]
- cytoplasm (high activity in the inner epidermis in the tegument of the sweet genotype Ramillete); Prunus dulcis [Sanchez-Perez 2008]
- cytoplasm (in the sweet genotype, the inner epidermis in the tegument facing the nucellus is rich in cytoplasmic and vacoular prunasin beta-glucosidase activity, whereas in the bitter cultivar, the beta-glucosidase activity in this cell layer is low); Prunus dulcis [Sanchez-Perez 2008]
- cytosol; Prunus dulcis [Sanchez-Perez 2009a]
- extracellular; Penicillium aurantiogriseum, Mucor circinelloides [Brimer 1998]
- vacuole (high activity in the inner epidermis in the tegument of the sweet genotype Ramillete); Prunus dulcis [Sanchez-Perez 2008]
- vacuole (in the sweet genotype, the inner epidermis in the tegument facing the nucellus is rich in cytoplasmic and vacoular prunasin beta-glucosidase activity, whereas in the bitter cultivar, the beta-glucosidase activity in this cell layer is low); Prunus dulcis [Sanchez-Perez 2008]

Source tissue:
- localization analysis by immunohistochemic method. The staining method using 6-bromo-2-naphthyl-beta-D-glucopyranoside does not distinguish between beta-glycosidases with different substrate specificity, like prunasin and amygdalin hydrolase; Prunus dulcis [Sanchez-Perez 2009a]
- Caco-2 cell (TC7 clone); Homo sapiens [Shim 2010]
- cambium (around the vascular tissue in the root/stem axis of the embryo); Prunus dulcis [Sanchez-Perez 2009a]
- cotyledon; Prunus dulcis [Sanchez-Perez 2009a, Sanchez-Perez 2009b, Sanchez-Perez 2012]
- cotyledon (Ph691 appears in the tegument and nucellus of the bitter S3067 almond genotype at the beginning of the development period. It appears in the tegument, nucellus and cotyledon in both the bitter and sweet genotypes halfway through the development period, and only in the cotyledon of the bitter and sweet genotypes at the final development stage); Prunus dulcis [Del Cueto 2018]
- digestive juice; Homo sapiens [Shim 2010]
- embryo; Prunus dulcis [Sanchez-Perez 2009a]
- endosperm; Prunus dulcis [Sanchez-Perez 2009b, Sanchez-Perez 2012]
- epidermis (high activity in the inner epidermis of the tegument of the sweet genotype Ramillete, whereas the bitter cultivar S3067 shows low activity in this cell layer); Prunus dulcis [Sanchez-Perez 2008]
- epidermis (in the sweet genotype, the inner epidermis in the tegument facing the nucellus is rich in cytoplasmic and vacoular prunasin beta-glucosidase activity, whereas in the bitter cultivar, the beta-glucosidase activity in this cell layer is low. In the bitter genotype, prunasin synthesized in the tegument is transported into the cotyledon via the transfer cells and converted into amygdalin in the developing almond seed, whereas in the sweet genotype, amygdalin formation is prevented because the prunasin is degraded upon passage of the beta-glucosidase rich cell layer in the inner epidermis of the tegument); Prunus dulcis [Sanchez-Perez 2008]
- fruit; Prunus dulcis [Sanchez-Perez 2009b]
- kernel; Prunus dulcis [Del Cueto 2018]
- kernel (amygdalin contents in different genotypes, i.e. cultivars Ramillete, Marcona, Garrigues, and S3067, the content is high in bitter variants such as S3067, and low in sweet variants such as Ramillete, overview); Prunus dulcis [Sanchez-Perez 2009b]
- leaf; Prunus serotina, Prunus dulcis [Zhou 2002, Sanchez-Perez 2009b]
- leaf primordium (in the new developing cambial cells in the primordial leaves); Prunus dulcis [Sanchez-Perez 2009a]
- mesocarp; Prunus dulcis [Sanchez-Perez 2009a]
- petiole; Prunus dulcis [Sanchez-Perez 2009b]
- seed; Prunus serotina, Prunus dulcis [Li 1992, Zhou 2002, Kuroki 1987, Sanchez-Perez 2009a, Sanchez-Perez 2012]
- seed (procambial cells); Prunus serotina, Prunus domestica [Swain 1992, Poulton 1994, Swain 1994]
- small intestine (use of a simulated in vitro salivary-gastric-small intestinal digestion model system); Homo sapiens [Shim 2010]

Post-translational modification:
- glycoprotein; Prunus serotina [Li 1992]
- glycoprotein (all isoforms); Prunus serotina [Kuroki 1987]

Variants:
- nutrition (in the sweet almond genotype, the inner epidermis in the tegument facing the nucellus is rich in cytoplasmic and vacuolar prunasin beta-glucosidase activity, whereas in the bitter cultivar, the beta-glucosidase activity in this cell layer is low. In the bitter genotype, prunasin synthesized in the tegument is transported into the cotyledon via the transfer cells and converted into amygdalin in the developing almond seed, whereas in the sweet genotype, amygdalin formation is prevented because the prunasin is degraded upon passage of the beta-glucosidase rich cell layer in the inner epidermis of the tegument); Prunus dulcis [Sanchez-Perez 2008]

Subunits:
- dimer (2 * 69500, SDS-PAGE); Prunus serotina [Li 1992, Kuroki 1987]
- homodimer (2 * 70000, SDS-PAGE); Prunus dulcis [Sanchez-Perez 2012]
- monomer (1 * 68000, SDS-PAGE, PH I and PH IIb); Prunus serotina [Li 1992, Kuroki 1987]

Molecular weight:
- 140000 Da (PH IIa, gel filtration); Prunus serotina [Kuroki 1987]
- 140000 Da (PH IIa, native PAGE); Prunus serotina [Li 1992]
- 150000 Da (gel filtration); Prunus dulcis [Sanchez-Perez 2012]
- 58800 Da (PG I, SDS-PAGE); Penicillium aurantiogriseum [Brimer 1998]
- 60000 Da (SDS-PAGE); Prunus domestica [Poulton 1994]
- 62080 Da (calculated from known amino acid sequence); Prunus serotina [Zhou 2002]
- 66400 Da (PG II, SDS-PAGE); Penicillium aurantiogriseum [Brimer 1998]
- 68000 Da (PH IIb and PH I, gel filtration, SDS-PAGE); Prunus serotina [Kuroki 1987]
- 68000 Da (PH IIb and PH I, native PAGE); Prunus serotina [Li 1992]
- 68000 Da (SDS-PAGE); Prunus serotina [Swain 1994]
- 69500 Da (PH IIa, SDS-PAGE); Prunus serotina [Kuroki 1987]
- 69500 Da (PH IIa, native PAGE); Prunus serotina [Li 1992]
- 70000 Da (2 * 70000, SDS-PAGE); Prunus dulcis [Sanchez-Perez 2012]

pH optimum:
- 5 (all isoforms); Prunus serotina [Kuroki 1987]

pH range:
- 4-7 (all isoforms, half maximum activity); Prunus serotina [Kuroki 1987]

Storage:
- -20°C lyophylized powder; Prunus serotina [Li 1992]

Cloning:
- PH1-PH5 genes, PH2 expressed in Pichia pastoris; Prunus serotina [Zhou 2002]
- RNA is extracted from the tegument, nucellus and cotyledon of one sweet and two bitter (D05-187 and S3067) almond genotypes throughout fruit ripening. Sequences of nine positive prunasin hydrolases are obtained from all of the genotypes by RT-PCR and cloning. The clones, from mid ripening stage, are expressed in a heterologous system in tobacco plants by agroinfiltration; Prunus dulcis [Del Cueto 2018]

Purification:
- PH I and PH II can be completely resolved by hydroxyapatite chromatography; Prunus serotina [Kuroki 1987]

Application:
- diagnostics (evaluating intestinal absorption of amygdalin or prunasin, by estimating its transfer across the mucosal border as well as its uptake into the intestinal tissue, for judgement of toxication rusks, overview. Use of the enzyme in an in vitro digestion model with the Caco-2 cell to estimate the human oral bioavailability of cyanogenic compounds from food or plants, overview); Homo sapiens [Shim 2010]
- food industry (beta-glucosidase as a tool in marker-assisted selection against bitter almonds); Prunus dulcis [Sanchez-Perez 2008]

Names used:
- beta-glucosidase; Prunus dulcis [Sanchez-Perez 2008]
- Ph691; Prunus dulcis [Del Cueto 2018]
- prunasin hydrolase; Prunus dulcis [Sanchez-Perez 2009a, Sanchez-Perez 2009b, Sanchez-Perez 2012, Del Cueto 2018]

References:
[Swain 1992] Swain, E.; Li, C.P.; Poulton, J.E. Tissue and subcellular localization of enzymes catabolizing (R)-amygdalin in mature Prunus serotina seeds (1992), Plant Physiol., 100, 291-300.
[Li 1992] Li, C.P.; Swain, E.; Poulton, J.E. Prunus serotina amygdalin hydrolase and prunasin hydrolase. Purification, N-terminal sequencing, and antibody production (1992), Plant Physiol., 100, 282-290.
[Poulton 1994] Poulton, J.E.; Li, C.P. Tissue level compartmentation of (R)-amygdalin and amygdalin hydrolase prevents large-scale cyanogenesis in undamaged Prunus seeds (1994), Plant Physiol., 104, 29-35.
[Swain 1994] Swain, E.; Poulton, J.E. Utilization of amygdalin during seedling development of Prunus serotina (1994), Plant Physiol., 106, 437-445.
[Brimer 1998] Brimer, L.; Cicalini, A.R.; Federici, F.; Petruccioli, M. Amygdalin degradation by Mucor circinelloides and Penicillium aurantiogriseum: mechanisms of hydrolysis (1998), Arch. Microbiol., 169, 106-112.
[Zhou 2002] Zhou, J.; Hartmann, S.; Shepherd, B.K.; Poulton, J.E. Investigation of the microheterogeneity and aglycone specificity-conferring residues of black cherry prunasin hydrolases (2002), Plant Physiol., 129, 1252-1264.
[Kuroki 1987] Kuroki, G.; Poulton, J.E. Isolation and characterization of multiple forms of prunasin hydrolase from black cherry (Prunus serotina Ehrh.) seeds (1987), Arch. Biochem. Biophys., 255, 19-26.
[Sanchez-Perez 2008] Sanchez-Perez, R.; Jorgensen, K.; Olsen, C.E.; Dicenta, F.; Moller, B.L. Bitterness in almonds (2008), Plant Physiol., 146, 1040-1052.
[Sanchez-Perez 2009a] Sanchez-Perez, R.; Juergensen, K.; Motawia, M.S.; Dicenta, F.; Mueller, B.L. Tissue and cellular localization of individual beta-glycosidases using a substrate-specific sugar reducing assay (2009), Plant J., 60, 894-906.
[Sanchez-Perez 2009b] Sanchez-Perez, R.; Lindberg Moeller, B.; Olsen, C.; Dicenta, F. Cyanogenic glucoside patterns in sweet and bitter almonds (2009), Acta Hortic., 814, 481-486.
[Shim 2010] Shim, S.M.; Kwon, H. Metabolites of amygdalin under simulated human digestive fluids (2010), Int. J. Food Sci. Nutr., 61, 770-779.
[Sanchez-Perez 2012] Sanchez-Perez, R.; Belmonte, F.S.; Borch, J.; Dicenta, F.; Moller, B.L.; Jorgensen, K. Prunasin hydrolases during fruit development in sweet and bitter almonds (2012), Plant Physiol., 158, 1916-1932.
[Del Cueto 2018] Del Cueto, J.; Moller, B.L.; Dicenta, F.; Sanchez-Perez, R. beta-Glucosidase activity in almond seeds (2018), Plant Physiol. Biochem., 126, 163-172 .